Text mining of the figure suggests these Homo sapiens genes: DEPTOR, RHEB, TSC2, TSC1

Caption: Main metabolic and catabolic effects of mTORC pathway activation. From the left to the right: amino acids activate the Rag kinases, which enhance cell survival and cytoskeletal organization toward mTORC2 complex activation. Growth factors and insulin triggers the RAS/PI3K cascade which leads to the activation of TSC1/2, thus allowing mTORC1 activation throw Rheb kinase. mTORC1 can be activated also by glucose via AMPK, and it ultimately leads to cell growth and proliferation.
Paper: Amino Acid-Related Metabolic Signature in Obese Children and Adolescents. Nella Polidori, et al. Nutrients. 2022 Apr;14(7):1454. PMC9003189, F2
Pathway figure: Amino Acid-Related Metabolic Signature in Obese Children and Adolescents
